O-phospho-L-threonyl-[myosin light chain] (cpd42499) in ModelSEED biochemistry

Formed in:
- ATP + L-threonyl-[myosin light chain] <=> ADP + H+ + O-phospho-L-threonyl-[myosin light chain] (rxn53592)
Consumed in:
- H2O + O-phospho-L-threonyl-[myosin light chain] <=> Phosphate + L-threonyl-[myosin light chain] (rxn53613)